Organism: Pseudomonas aeruginosa UCBPP-PA14
EC: 6.1.1.5

## Reactions catalysed
L-Isoleucine + Adenosine triphosphate + Hydrogen Ion + tRNA(Ile) => L-Isoleucyl-tRNA(Ile) + Adenosine monophosphate + Pyrophosphate

## Function
Catalyzes the attachment of isoleucine to tRNA(Ile). As IleRS can inadvertently accommodate and process structurally similar amino acids such as valine, to avoid such errors it has two additional distinct tRNA(Ile)-dependent editing activities. One activity is designated as 'pretransfer' editing and involves the hydrolysis of activated Val-AMP. The other activity is designated 'posttransfer' editing and involves deacylation of mischarged Val-tRNA(Ile).

Enzyme or complex: isoleucyl-tRNA synthetase (Isoleucine--tRNA ligase, ileS, UniProt Q02GB7)